FAD5, palmitoyl-monogalactosyldiacylglycerol delta-7 desaturase (Arabidopsis thaliana)
============================================================

Lipid-related gene in the LIPID MAPS Proteome Database (LMP010729). Gene ID 820828. UniProt Q949X0.

Synonyms: ADS3; FAD5; FADB; fatty acid desaturase 5; FATTY ACID DESATURASE B; JB67
Alternate names: palmitoyl-monogalactosyldiacylglycerol delta-7 desaturase
EC Number: 1.14.19.-
Summary: Chloroplastic enzyme responsible for the synthesis of 16:1 fatty acids from galactolipids and sulpholipids. Uses ferredoxin as electron donor.
Cofactor: Name=Fe cation; Xref=ChEBI:CHEBI:24875; Evidence={ECO:0000250};
Function: Involved in the first desaturation step leading to the formation of hexadeca 7,10,13-trienoic acid, the major functional components of thylakoid membranes. Also indirectly involved in the production of the oxylipin dinor-oxo-phyto-dienoic acid implicated in wound signaling. {ECO:0000269 PubMed:15240892, ECO:0000269 PubMed:15579662}.
Pathway: Lipid metabolism; oxylipin biosynthesis.
Pathway: Lipid metabolism; polyunsaturated fatty acid biosynthesis.
Similarity: Belongs to the fatty acid desaturase family. {ECO:0000305}.
Subcellular Location: Plastid, chloroplast membrane; Multi-pass membrane protein.
Tissue Specificity: Highly expressed in young leaves. Low expression in roots. {ECO:0000269 PubMed:15579662}.
KEGG pathways: Biosynthesis of unsaturated fatty acids; Fatty acid metabolism
BioCyc pathways: glycolipid desaturation
GO function: oxidoreductase activity, acting on paired donors, with oxidation of a pair of donors resulting in the reduction of molecular oxygen to two molecules of water (IEA)
GO process: oxylipin biosynthetic process (IEA); photoinhibition (IMP); unsaturated fatty acid biosynthetic process (IMP)
GO component: chloroplast (IEA); integral component of membrane (IEA); thylakoid (TAS)
Domains: Fatty acid desaturase, type 1; Fatty acid desaturase, type 1, core